Pathway figure: FICZ-induced, AhR-mediated skin carcinogenesis from UV radiation
Paper: Targeting aryl hydrocarbon receptor to prevent cancer in barrier organs. Francoise Congues, et al. Biochem Pharmacol. 2024 May 24;223(NA). PMC11144369, F2
Candidate Homo sapiens genes, from OCR of the figure and alias matching: AHR, AIP, EGFR, ARNT, CYP1A1

Caption: FICZ (6-formylindolo[3,2-b]carbazole) is a tryptophan photoproduct in the skin, derived upon UVB exposure. FICZ is a high-affinity AhR agonist in which binding will trigger the canonical AhR pathway thus upregulating the expression of AhR target genes such as CYP1A1 [179]. When FICZ binds to the cytosolic AhR complex, cSrc is activated and dissociates from the complex. cSrc poses as a critical signal transducer for EGFR with substantial synergistic effects believed to exist between these proteins [180]. When EGFR is activated by EGF, the RAS/RAF/MEK/ERK signaling pathway is initiated, stimulating the expression of cyclooxygenase-2 (COX-2) [181]. COX-2 is widely implicated to promote tumorigenesis as it is believed to promote angiogenesis, immune evasion, and anti-apoptotic activity [182]. (Created with BioRender.com)
